TAGAP: pathway-derived functional interactions
Reactome functional interaction network. Organism: Homo sapiens.

TAGAP acts on [catalysis] RAC1, RHOA.